EC 2.5.1.19, 3-phosphoshikimate 1-carboxyvinyltransferase (SABIO-RK enzyme)
Other names: 5-enolpyruvylshikimate-3-phosphate synthetase; phosphoenolpyruvate:3-phosphoshikimate 5-O-(1-carboxyvinyl)-transferase; 5-enolpyruvylshikimate-3-phosphate synthase; 3-enolpyruvylshikimate 5-phosphate synthase; 3-enolpyruvylshikimic acid-5-phosphate synthetase; 5'-enolpyruvylshikimate-3-phosphate synthase; 5-enolpyruvyl-3-phosphoshikimate synthase; 5-enolpyruvylshikimate-3-phosphoric acid synthase; enolpyruvylshikimate phosphate synthase; EPSP synthase
Class: Transferases > Transferring alkyl or aryl groups, other than methyl groups > Transferring alkyl or aryl groups, other than methyl groups

Reactions measured:
- Phosphoenolpyruvate + Shikimate 3-phosphate <-> Phosphate + 5-O-(1-Carboxyvinyl)-3-phosphoshikimate